AR (androgen receptor) (part 7 of 9)
Homo sapiens, OmniPath curated transcription factor targets

Targets, with the resources that list them, continued:
- PRIM1 (DNA primase subunit 1): HTRIdb; PMID 20610535
- PRIM2: HTRIdb; PMID 20610535
- PRIMPOL: HTRIdb; PMID 20610535
- PRKAA2: HTRIdb; PMID 20610535
- PRKAB2: HTRIdb; PMID 20610535
- PRKACB: HTRIdb; PMID 20610535
- PRKAG2: DoRothEA, HTRIdb, ReMap; PMID 20610535
- PRKAG3: HTRIdb; PMID 20610535
- PRKCA: DoRothEA, HTRIdb, RegNetwork, TRED; PMID 20610535
- PRKCD: CollecTRI, DoRothEA, DoRothEA-A, HTRI, HTRIdb, IntAct, TFactS; PMID 17178875, 17553165
- PRKCE: DoRothEA, HTRIdb, ReMap; PMID 20610535
- PRKCH: DoRothEA, HTRIdb, ReMap; PMID 20610535
- PRKCI: HTRIdb; PMID 20610535
- PRKD1: CollecTRI, DoRothEA, ExTRI, HTRIdb, ReMap; PMID 18602367, 20610535
- PRKD3: CollecTRI, ExTRI, HTRIdb; PMID 20813663, 20610535
- PRKG1: HTRIdb; PMID 20610535
- PRKN: HTRIdb; PMID 20610535
- PRKRIP1: HTRIdb; PMID 20610535
- PRKX: HTRIdb; PMID 20610535
- PRKY: HTRIdb; PMID 20610535
- PRLR: ARACNe-GTEx, DoRothEA, HOCOMOCO, HTRIdb, ReMap; PMID 20610535
- PRMT9: HTRIdb; PMID 20610535
- PROC (protein C, inactivator of coagulation factors Va and VIIIa): HTRIdb; PMID 20610535
- PROCA1: HTRIdb; PMID 20610535
- PRORP: HTRIdb; PMID 20610535
- PROSER2: HTRIdb; PMID 20610535
- PROX1: HTRIdb; PMID 20610535
- PROX2: HTRIdb; PMID 20610535
- PRPH2 (peripherin 2): CollecTRI, ExTRI, HTRIdb; PMID 18340645, 20610535
- PRPS1: CollecTRI, DoRothEA, DoRothEA-A, DoRothEA-reviews, HTRIdb; PMID 17721441, 20610535
- PRR12: HTRIdb; PMID 20610535
- PRR14L: HTRIdb; PMID 20610535
- PRR16: HTRIdb; PMID 20610535
- PRR34: HTRIdb; PMID 20610535
- PRR5L: HTRIdb; PMID 20610535
- PRRC2B: DoRothEA, HTRIdb, ReMap; PMID 20610535
- PRRC2C: HTRIdb; PMID 20610535
- PRRG1: HTRIdb; PMID 20610535
- PRRX1: HTRIdb; PMID 20610535
- PRRX2: HTRIdb; PMID 20610535
- PRSS12: HTRIdb; PMID 20610535
- PRSS23: HTRIdb; PMID 20610535
- PRSS38: HTRIdb; PMID 20610535
- PRSS50: HTRIdb; PMID 20610535
- PRTFDC1: HTRIdb; PMID 20610535
- PRTG: HTRIdb; PMID 20610535
- PRUNE1 (prune exopolyphosphatase 1): HTRIdb; PMID 20610535
- PRUNE2: DoRothEA, HTRIdb, ReMap; PMID 20610535
- PSCA: CollecTRI, ExTRI, NTNU.Curated, TRRUST; PMID 23330817, 23397433
- PSD3: DoRothEA, HTRIdb, ReMap; PMID 20610535
- PSEN1: HTRIdb; PMID 20610535
- PSEN2: HTRIdb; PMID 20610535
- PSG1: HTRIdb; PMID 20610535
- PSG11: HTRIdb; PMID 20610535
- PSG4: HTRIdb; PMID 20610535
- PSG5: HTRIdb; PMID 20610535
- PSG6 (pregnancy specific beta-1-glycoprotein 6): HTRIdb; PMID 20610535
- PSG7 (pregnancy specific beta-1-glycoprotein 7): HTRIdb; PMID 20610535
- PSMA1: HTRIdb; PMID 20610535
- PSMA2: HTRIdb; PMID 20610535
- PSMA5: HTRIdb; PMID 20610535
- PSMB1: HTRIdb; PMID 20610535
- PSMB2: HTRIdb; PMID 20610535
- PSMB7: HTRIdb; PMID 20610535
- PSMC1: HTRIdb; PMID 20610535
- PSMC4: HTRIdb; PMID 20610535
- PSMD1: HTRIdb; PMID 20610535
- PSMD12: HTRIdb; PMID 20610535
- PSMD2: HTRIdb; PMID 20610535
- PSMD3: HTRIdb; PMID 20610535
- PSMD6 (proteasome 26S subunit, non-ATPase 6): HTRIdb; PMID 20610535
- PSMD8: HTRIdb; PMID 20610535
- PSME3IP1: HTRIdb; PMID 20610535
- PSME4: HTRIdb; PMID 20610535
- PSMG1: HTRIdb; PMID 20610535
- PSTPIP2: HTRIdb; PMID 20610535
- PTBP2 (polypyrimidine tract binding protein 2): HTRIdb; PMID 20610535
- PTBP3: HTRIdb; PMID 20610535
- PTCD2: HTRIdb; PMID 20610535
- PTCH1: HTRIdb; PMID 20610535
- PTCH2: HTRIdb; PMID 20610535
- PTCHD1: HTRIdb; PMID 20610535
- PTCHD4: HTRIdb; PMID 20610535
- PTDSS1: HTRIdb; PMID 20610535
- PTEN (phosphatase and tensin homolog): CollecTRI, DoRothEA, ExTRI, TRRUST; PMID 12063252, 12914534, 16637073, 19074551, 20729295, 21532617, 22021428, 23418309
- PTER: HTRIdb; PMID 20610535
- PTGDR: HTRIdb; PMID 20610535
- PTGDR2: HTRIdb; PMID 20610535
- PTGER2: CollecTRI, DoRothEA, ExTRI, HTRIdb, RegNetwork, TRED; PMID 12933667, 20610535
- PTGER4: HTRIdb; PMID 20610535
- PTGES: HTRIdb; PMID 20610535
- PTGFR (prostaglandin F receptor): HTRIdb; PMID 20610535
- PTGFRN: HTRIdb; PMID 20610535
- PTGIS: HTRIdb; PMID 20610535
- PTGR1: HTRIdb; PMID 20610535
- PTGR3: HTRIdb; PMID 20610535
- PTGS1: DoRothEA, HTRIdb, RegNetwork, TRED; PMID 20610535
- PTGS2: CollecTRI, DoRothEA, ExTRI, RegNetwork, TRED, TRRUST; PMID 16317058, 18386814
- PTHLH: CollecTRI, DoRothEA, ExTRI, GEREDB, HTRIdb, RegNetwork, TRED; PMID 8462465, 20610535
- PTK2: DoRothEA, HTRIdb, ReMap; PMID 20610535
- PTK2B: DoRothEA, HTRIdb, JASPAR, ReMap; PMID 20610535
- PTK7: HTRIdb; PMID 20610535
- PTMS: HTRIdb; PMID 20610535
- PTP4A2: HTRIdb; PMID 20610535
- PTPA: HTRIdb; PMID 20610535
- PTPDC1: HTRIdb; PMID 20610535
- PTPN1: CollecTRI, DoRothEA, ExTRI, HTRIdb, TRRUST; PMID 22282656, 20610535
- PTPN12: HTRIdb; PMID 20610535
- PTPN13: HTRIdb; PMID 20610535
- PTPN14: HTRIdb; PMID 20610535
- PTPN2 (protein tyrosine phosphatase non-receptor type 2): HTRIdb; PMID 20610535
- PTPN21: HTRIdb; PMID 20610535
- PTPN22: HTRIdb; PMID 20610535
- PTPN3: HTRIdb; PMID 20610535
- PTPN4: HTRIdb; PMID 20610535
- PTPN9: CollecTRI, DoRothEA, DoRothEA-A, DoRothEA-reviews, HTRIdb; PMID 17721441, 20610535
- PTPRB: HTRIdb; PMID 20610535
- PTPRC: HTRIdb; PMID 20610535
- PTPRD: HTRIdb; PMID 20610535
- PTPRE: HTRIdb; PMID 20610535
- PTPRF: HTRIdb; PMID 20610535
- PTPRG: HTRIdb; PMID 20610535
- PTPRJ (protein tyrosine phosphatase receptor type J): DoRothEA, HTRIdb, ReMap; PMID 20610535
- PTPRK: HTRIdb; PMID 20610535
- PTPRM: CollecTRI, DoRothEA, DoRothEA-A, DoRothEA-reviews, HTRIdb, ReMap; PMID 17721441, 20610535
- PTPRO: HTRIdb; PMID 20610535
- PTPRQ: HTRIdb; PMID 20610535
- PTPRR: HTRIdb; PMID 20610535
- PTPRU (protein tyrosine phosphatase receptor type U): HTRIdb; PMID 20610535
- PTTG1IP: HTRIdb; PMID 20610535
- PTTG2: HTRIdb; PMID 20610535
- PTX3: HTRIdb; PMID 20610535
- PUDP: HTRIdb; PMID 20610535
- PUM1: HTRIdb; PMID 20610535
- PUM2: HTRIdb; PMID 20610535
- PUM3: HTRIdb; PMID 20610535
- PURB: HTRIdb; PMID 20610535
- PUS1: HTRIdb; PMID 20610535
- PUS10: HTRIdb; PMID 20610535
- PUS7: HTRIdb; PMID 20610535
- PUS7L: HTRIdb; PMID 20610535
- PWWP2A: HTRIdb; PMID 20610535
- PWWP3A: HTRIdb; PMID 20610535
- PXDC1: HTRIdb; PMID 20610535
- PXDN (peroxidasin): DoRothEA, HTRIdb, ReMap; PMID 20610535
- PXK: HTRIdb; PMID 20610535
- PXN: HTRIdb; PMID 20610535
- PXYLP1: HTRIdb; PMID 20610535
- PYGB: DoRothEA, HTRIdb, PAZAR; PMID 20610535
- PYGO1: HTRIdb; PMID 20610535
- PYGO2: HTRIdb; PMID 20610535
- PYY: HTRIdb; PMID 20610535
- QKI: HTRIdb; PMID 20610535
- QPCT: HTRIdb; PMID 20610535
- QSOX1 (quiescin sulfhydryl oxidase 1): CollecTRI, DoRothEA, DoRothEA-A, DoRothEA-reviews, HTRIdb; PMID 20610535
- QTMAN: DoRothEA, HTRIdb, JASPAR, ReMap; PMID 20610535
- R3HCC1: HTRIdb; PMID 20610535
- R3HDM1: HTRIdb; PMID 20610535
- R3HDM2: HTRIdb; PMID 20610535
- RAB10 (RAB10, member RAS oncogene family): HTRIdb; PMID 20610535
- RAB11B: HTRIdb; PMID 20610535
- RAB11FIP1: HTRIdb; PMID 20610535
- RAB11FIP2: HTRIdb; PMID 20610535
- RAB12: HTRIdb; PMID 20610535
- RAB14: HTRIdb; PMID 20610535
- RAB22A: HTRIdb; PMID 20610535
- RAB23: HTRIdb; PMID 20610535
- RAB27A: HTRIdb; PMID 20610535
- RAB30: HTRIdb; PMID 20610535
- RAB31: HTRIdb; PMID 20610535
- RAB32 (RAB32, member RAS oncogene family): HTRIdb; PMID 20610535
- RAB33A: HTRIdb; PMID 20610535
- RAB34 (RAB34, member RAS oncogene family): HTRIdb; PMID 20610535
- RAB3B: CollecTRI, ExTRI, HTRIdb; PMID 22083957, 20610535
- RAB3D: HTRIdb; PMID 20610535
- RAB40A: HTRIdb; PMID 20610535
- RAB40B: HTRIdb; PMID 20610535
- RAB44: HTRIdb; PMID 20610535
- RAB5C (RAB5C, member RAS oncogene family): HTRIdb; PMID 20610535
- RAB7A (RAB7A, member RAS oncogene family): HTRIdb; PMID 20610535
- RAB8B: HTRIdb; PMID 20610535
- RABEPK: HTRIdb; PMID 20610535
- RABGAP1: HTRIdb; PMID 20610535
- RABGAP1L: DoRothEA, HTRIdb, ReMap; PMID 20610535
- RABL2A: HTRIdb; PMID 20610535
- RABL2B: HTRIdb; PMID 20610535
- RABL3: HTRIdb; PMID 20610535
- RAD18 (RAD18 E3 ubiquitin protein ligase): HTRIdb; PMID 20610535
- RAD21: HTRIdb; PMID 20610535
- RAD23A: HTRIdb; PMID 20610535
- RAD23B: HTRIdb; PMID 20610535
- RAD51B: DoRothEA, HTRIdb, ReMap; PMID 20610535
- RAD54L2: HTRIdb; PMID 20610535
- RAF1: HTRIdb; PMID 20610535
- RAI14: HTRIdb; PMID 20610535
- RALA: HTRIdb; PMID 20610535
- RALBP1: HTRIdb; PMID 20610535
- RALGAPA2: DoRothEA, HTRIdb, ReMap; PMID 20610535
- RALGDS: HTRIdb; PMID 20610535
- RALGPS1: HTRIdb; PMID 20610535
- RALGPS2: HTRIdb; PMID 20610535
- RALY: HTRIdb; PMID 20610535
- RALYL: HTRIdb; PMID 20610535
- RAMP1: HTRIdb; PMID 20610535
- RANBP10: HTRIdb; PMID 20610535
- RANBP2: HTRIdb; PMID 20610535
- RANBP3 (RAN binding protein 3): HTRIdb; PMID 20610535
- RANBP3L (RAN binding protein 3 like): HTRIdb; PMID 20610535
- RANBP6: HTRIdb; PMID 20610535
- RANBP9: HTRIdb; PMID 20610535
- RANGAP1: HTRIdb; PMID 20610535
- RAP1A: HTRIdb; PMID 20610535
- RAP1GAP2: HTRIdb; PMID 20610535
- RAP1GDS1: HTRIdb; PMID 20610535
- RAP2B: HTRIdb; PMID 20610535
- RAPGEF1: HTRIdb; PMID 20610535
- RAPGEF2: HTRIdb; PMID 20610535
- RAPGEF4: DoRothEA, HTRIdb, ReMap; PMID 20610535
- RAPGEF5: DoRothEA, HTRIdb, ReMap; PMID 20610535
- RAPH1: HTRIdb; PMID 20610535
- RARA: CollecTRI, DoRothEA, ExTRI, HOCOMOCO, HTRIdb, RegNetwork, TRED; PMID 12069693, 20610535
- RARB: DoRothEA, HTRIdb, RegNetwork, TRED; PMID 20610535
- RARRES1: HTRIdb; PMID 20610535
- RARRES2: HTRIdb; PMID 20610535
- RASA1 (RAS p21 protein activator 1): HTRIdb; PMID 20610535
- RASA2: HTRIdb; PMID 20610535
- RASA3: HTRIdb; PMID 20610535
- RASA4: HTRIdb; PMID 20610535
- RASAL2 (RAS protein activator like 2): DoRothEA, HTRIdb, ReMap; PMID 20610535
- RASD2: HTRIdb; PMID 20610535
- RASEF: HTRIdb; PMID 20610535
- RASGRF1: HTRIdb; PMID 20610535
- RASGRP3: HTRIdb; PMID 20610535
- RASIP1: HTRIdb; PMID 20610535
- RASL11B: HTRIdb; PMID 20610535
- RASL12: HTRIdb; PMID 20610535
- RASSF3: HTRIdb; PMID 20610535
- RASSF4: HTRIdb; PMID 20610535
- RASSF5: HTRIdb; PMID 20610535
- RASSF6 (Ras association domain family member 6): HTRIdb; PMID 20610535
- RASSF8: HTRIdb; PMID 20610535
- RASSF9 (Ras association domain family member 9): HTRIdb; PMID 20610535
- RB1: HTRIdb; PMID 20610535
- RBBP4 (RB binding protein 4, chromatin remodeling factor): HTRIdb; PMID 20610535
- RBBP7: HTRIdb; PMID 20610535
- RBBP8: HTRIdb; PMID 20610535
- RBFOX1 (RNA binding fox-1 homolog 1): HTRIdb; PMID 20610535
- RBFOX2: HTRIdb; PMID 20610535
- RBKS: HTRIdb; PMID 20610535
- RBM20: HTRIdb; PMID 20610535
- RBM24: HTRIdb; PMID 20610535
- RBM27: HTRIdb; PMID 20610535
- RBM3 (RNA binding motif protein 3): HTRIdb; PMID 20610535
- RBM43: HTRIdb; PMID 20610535
- RBM47: DoRothEA, HTRIdb, ReMap; PMID 20610535
- RBM48: HTRIdb; PMID 20610535
- RBM5: HTRIdb; PMID 20610535
- RBM6: HTRIdb; PMID 20610535
- RBM7: HTRIdb; PMID 20610535
- RBM8A: HTRIdb; PMID 20610535
- RBMS1: DoRothEA, HTRIdb, ReMap; PMID 20610535
- RBMS2: HTRIdb; PMID 20610535
- RBMS3: ARACNe-GTEx, DoRothEA, HTRIdb, ReMap; PMID 20610535
- RBMX: CollecTRI, DoRothEA, DoRothEA-A, DoRothEA-reviews, HTRIdb; PMID 17721441, 20610535
- RBPJ: DoRothEA, HTRIdb, ReMap; PMID 20610535
- RBPMS (RNA binding protein, mRNA processing factor): CollecTRI, DoRothEA, DoRothEA-A, DoRothEA-reviews, HTRIdb, ReMap; PMID 17721441, 20610535
- RBSN: HTRIdb; PMID 20610535
- RBX1: HTRIdb; PMID 20610535
- RCAN1: HTRIdb; PMID 20610535
- RCAN2: HTRIdb; PMID 20610535
- RCC1: HTRIdb; PMID 20610535
- RCHY1: CollecTRI, ExTRI, HTRIdb; PMID 16914734, 20610535
- RCL1: HTRIdb; PMID 20610535
- RCN1: HTRIdb; PMID 20610535
- RCN2: HTRIdb; PMID 20610535
- RCOR1: HTRIdb; PMID 20610535
- RCOR3 (REST corepressor 3): HTRIdb; PMID 20610535
- RCSD1: HTRIdb; PMID 20610535
- RDH14: HTRIdb; PMID 20610535
- RDH16: HTRIdb; PMID 20610535
- RDH5: HTRIdb; PMID 20610535
- RDH8: HTRIdb; PMID 20610535
- RDX: HTRIdb; PMID 20610535
- REC114: HTRIdb; PMID 20610535
- RECK: HTRIdb; PMID 20610535
- REEP3: HTRIdb; PMID 20610535
- REG4: HTRIdb; PMID 20610535
- RELA: CollecTRI, DoRothEA, RegNetwork, TRED, TRRUST; PMID 18386814
- RELCH: HTRIdb; PMID 20610535
- RELL1 (RELT like 1): HTRIdb; PMID 20610535
- RELL2: HTRIdb; PMID 20610535
- REN: HTRIdb; PMID 20610535
- REPS1: HTRIdb; PMID 20610535
- REPS2: HTRIdb; PMID 20610535
- RERE: DoRothEA, HTRIdb, ReMap; PMID 20610535
- RERG: HTRIdb; PMID 20610535
- REST (RE1 silencing transcription factor): CollecTRI, DoRothEA, TRRUST; PMID 24163104
- RETREG1: HTRIdb; PMID 20610535
- REV1 (REV1 DNA directed polymerase): HTRIdb; PMID 20610535
- REV3L: HTRIdb; PMID 20610535
- REXO2: HTRIdb; PMID 20610535
- RFC1: HTRIdb; PMID 20610535
- RFC4: HTRIdb; PMID 20610535
- RFFL: HTRIdb; PMID 20610535
- RFTN1: HTRIdb; PMID 20610535
- RFTN2 (raftlin family member 2): HTRIdb; PMID 20610535
- RFWD3: HTRIdb; PMID 20610535
- RFX1 (regulatory factor X1): HTRIdb; PMID 20610535
- RFX2: HTRIdb; PMID 20610535
- RFX3: HTRIdb; PMID 20610535
- RFX7 (regulatory factor X7): HTRIdb; PMID 20610535
- RGL1: HTRIdb; PMID 20610535
- RGMB: HTRIdb; PMID 20610535
- RGP1: HTRIdb; PMID 20610535
- RGPD1: HTRIdb; PMID 20610535
- RGPD2: HTRIdb; PMID 20610535
- RGPD3: HTRIdb; PMID 20610535
- RGPD4: HTRIdb; PMID 20610535
- RGPD5: HTRIdb; PMID 20610535
- RGPD8: HTRIdb; PMID 20610535
- RGS1: HTRIdb; PMID 20610535
- RGS12: HTRIdb; PMID 20610535
- RGS13: HTRIdb; PMID 20610535
- RGS17: HTRIdb; PMID 20610535
- RGS18: HTRIdb; PMID 20610535
- RGS2: HTRIdb; PMID 20610535
- RGS20: HTRIdb; PMID 20610535
- RGS3: DoRothEA, HTRIdb, PAZAR; PMID 20610535
- RGS4: HTRIdb; PMID 20610535
- RGS5: HTRIdb; PMID 20610535
- RGS6: HTRIdb; PMID 20610535
- RGS7: HTRIdb; PMID 20610535
- RHBDD1: HTRIdb; PMID 20610535
- RHCE: HTRIdb; PMID 20610535
- RHD: CollecTRI, ExTRI, HTRIdb; PMID 22074952, 20610535
- RHOA: HTRIdb; PMID 20610535
- RHOB: CollecTRI, ExTRI, HTRIdb, NTNU.Curated; PMID 23209612, 20610535
- RHOBTB1: HTRIdb; PMID 20610535
- RHOBTB3: DoRothEA, HTRIdb, ReMap; PMID 20610535
- RHOF: HTRIdb; PMID 20610535
- RHOH (ras homolog family member H): HTRIdb; PMID 20610535
- RHOT1 (ras homolog family member T1): HTRIdb; PMID 20610535
- RIC8B: HTRIdb; PMID 20610535
- RICTOR: HTRIdb; PMID 20610535
- RIGI: HTRIdb; PMID 20610535
- RIMS1: DoRothEA, HTRIdb, ReMap; PMID 20610535
- RIN2: DoRothEA, HOCOMOCO, HTRIdb, ReMap; PMID 20610535
- RIN3: HTRIdb; PMID 20610535
- RINL: HTRIdb; PMID 20610535
- RIOK2: HTRIdb; PMID 20610535
- RIPK4: HTRIdb; PMID 20610535
- RIPOR2: HTRIdb; PMID 20610535
- RIPPLY1: HTRIdb; PMID 20610535
- RIPPLY2: HTRIdb; PMID 20610535
- RIT1: HTRIdb; PMID 20610535
- RIT2: HTRIdb; PMID 20610535
- RLF: HTRIdb; PMID 20610535
- RMC1 (regulator of MON1-CCZ1): HTRIdb; PMID 20610535
- RMDN2: HTRIdb; PMID 20610535
- RMI1: HTRIdb; PMID 20610535
- RMND1: HTRIdb; PMID 20610535
- RND3: HTRIdb; PMID 20610535
- RNF103: HTRIdb; PMID 20610535
- RNF11: HTRIdb; PMID 20610535
- RNF111: HTRIdb; PMID 20610535
- RNF113B: HTRIdb; PMID 20610535
- RNF115: HTRIdb; PMID 20610535
- RNF121: HTRIdb; PMID 20610535
- RNF128: HTRIdb; PMID 20610535
- RNF13: HTRIdb; PMID 20610535
- RNF135 (ring finger protein 135): HTRIdb; PMID 20610535
- RNF14: HTRIdb; PMID 20610535
- RNF144A: DoRothEA, HTRIdb, ReMap; PMID 20610535
- RNF144B: HTRIdb; PMID 20610535
- RNF145: HTRIdb; PMID 20610535
- RNF146: HTRIdb; PMID 20610535
- RNF149 (ring finger protein 149): HTRIdb; PMID 20610535
- RNF150: HTRIdb; PMID 20610535
- RNF157: HTRIdb; PMID 20610535
- RNF168: HTRIdb; PMID 20610535
- RNF175: HTRIdb; PMID 20610535
- RNF181: HTRIdb; PMID 20610535
- RNF182: HTRIdb; PMID 20610535
- RNF185: HTRIdb; PMID 20610535
- RNF187: HTRIdb; PMID 20610535
- RNF212: HTRIdb; PMID 20610535
- RNF214: HTRIdb; PMID 20610535
- RNF216: HTRIdb; PMID 20610535
- RNF217: HTRIdb; PMID 20610535
- RNF220: HTRIdb; PMID 20610535
- RNF222: HTRIdb; PMID 20610535
- RNF24: HTRIdb; PMID 20610535
- RNF41: HTRIdb; PMID 20610535
- RNF7: HTRIdb; PMID 20610535
- RNGTT (RNA guanylyltransferase and 5'-phosphatase): HTRIdb; PMID 20610535
- RNLS: HTRIdb; PMID 20610535
- RNPC3: HTRIdb; PMID 20610535
- RNPEPL1: HTRIdb; PMID 20610535
- ROBO1: HTRIdb; PMID 20610535
- ROBO4 (roundabout guidance receptor 4): HTRIdb; PMID 20610535
- ROCK1: HTRIdb; PMID 20610535
- ROCK2: HTRIdb; PMID 20610535
- ROPN1B: HTRIdb; PMID 20610535
- ROR1: ARACNe-GTEx, DoRothEA, HTRIdb, PAZAR; PMID 20610535
- ROR2: HTRIdb; PMID 20610535
- RORA: CollecTRI, ExTRI, HTRIdb; PMID 24119295, 20610535
- RORC: HTRIdb; PMID 20610535
- ROS1: DoRothEA, HTRIdb, PAZAR; PMID 20610535
- RP1: HTRIdb; PMID 20610535
- RP2: HTRIdb; PMID 20610535
- RPA3: HTRIdb; PMID 20610535
- RPF1: HTRIdb; PMID 20610535
- RPGR: HTRIdb; PMID 20610535
- RPL10: HTRIdb; PMID 20610535
- RPL13: HTRIdb; PMID 20610535
- RPL15: HTRIdb; PMID 20610535
- RPL23: HTRIdb; PMID 20610535
- RPL23A: HTRIdb; PMID 20610535
- RPL26: HTRIdb; PMID 20610535
- RPL26L1: HTRIdb; PMID 20610535
- RPL3: CollecTRI, ExTRI, HTRIdb; PMID 12390891, 20610535
- RPL31: HTRIdb; PMID 20610535
- RPL35A: HTRIdb; PMID 20610535
- RPL37A: HTRIdb; PMID 20610535
- RPLP1 (ribosomal protein lateral stalk subunit P1): HTRIdb; PMID 20610535
- RPN1: HTRIdb; PMID 20610535
- RPP30: HTRIdb; PMID 20610535
- RPRD1B: HTRIdb; PMID 20610535
- RPRD2: HTRIdb; PMID 20610535
- RPS12: HTRIdb; PMID 20610535
- RPS18: HTRIdb; PMID 20610535
- RPS19BP1: HTRIdb; PMID 20610535
- RPS27L: HTRIdb; PMID 20610535
- RPS4X: HTRIdb; PMID 20610535
- RPS6: HTRIdb; PMID 20610535
- RPS6KA2: HTRIdb; PMID 20610535
- RPS6KA3: HTRIdb; PMID 20610535
- RPS6KA5 (ribosomal protein S6 kinase A5): HTRIdb; PMID 20610535
- RPS6KA6: HTRIdb; PMID 20610535
- RPS6KC1: HTRIdb; PMID 20610535
- RPTN: HTRIdb; PMID 20610535
- RPTOR: DoRothEA, HTRIdb, ReMap; PMID 20610535
- RRAD (RRAD, Ras related glycolysis inhibitor and calcium channel regulator): HTRIdb; PMID 20610535
- RRAS2: HTRIdb; PMID 20610535
- RRBP1: HTRIdb; PMID 20610535
- RREB1: HTRIdb; PMID 20610535
- RRM2: HTRIdb; PMID 20610535
- RRP15: HTRIdb; PMID 20610535
- RRS1: HTRIdb; PMID 20610535
- RSBN1: HTRIdb; PMID 20610535
- RSL1D1: HTRIdb; PMID 20610535
- RSPH10B: HTRIdb; PMID 20610535
- RSPH6A: HTRIdb; PMID 20610535
- RSPO3: HTRIdb; PMID 20610535
- RSPRY1: HTRIdb; PMID 20610535
- RSRC1: HTRIdb; PMID 20610535
- RSRC2: HTRIdb; PMID 20610535
- RSRP1: HTRIdb; PMID 20610535
- RTBDN: HTRIdb; PMID 20610535
- RTEL1: HTRIdb; PMID 20610535
- RTF1: HTRIdb; PMID 20610535
- RTKN: HTRIdb; PMID 20610535
- RTKN2: HTRIdb; PMID 20610535
- RTL3: HTRIdb; PMID 20610535
- RTL4: HTRIdb; PMID 20610535
- RTL9: HTRIdb; PMID 20610535
- RTN1: DoRothEA, HTRIdb, ReMap; PMID 20610535
- RTN2: HTRIdb; PMID 20610535
- RTN4: HTRIdb; PMID 20610535
- RTN4IP1: HTRIdb; PMID 20610535
- RTN4RL1: HTRIdb; PMID 20610535
- RTP3: HTRIdb; PMID 20610535
- RTRAF: HTRIdb; PMID 20610535
- RTTN: HTRIdb; PMID 20610535
- RUBCN: HTRIdb; PMID 20610535
- RUBCNL: HTRIdb; PMID 20610535
- RUFY3 (RUN and FYVE domain containing 3): HTRIdb; PMID 20610535
- RUNX1: DoRothEA, HTRIdb, PAZAR, ReMap; PMID 20610535
- RUNX1T1: HTRIdb; PMID 20610535
- RUNX2: CollecTRI, DoRothEA, HTRIdb, TFactS; PMID 19389811, 20610535
- RUSC2: HTRIdb; PMID 20610535
- RUVBL1 (RuvB like AAA ATPase 1): HTRIdb; PMID 20610535
- RUVBL2: HTRIdb; PMID 20610535
- RWDD2A: HTRIdb; PMID 20610535
- RXFP2: CollecTRI, GEREDB, HTRIdb; PMID 20154177, 20610535
- RYBP: HTRIdb; PMID 20610535
- RYK: HTRIdb; PMID 20610535
- RYR3: DoRothEA, HTRIdb, ReMap; PMID 20610535
- S100A1: HTRIdb; PMID 20610535
- S100A10: HTRIdb; PMID 20610535
- S100A13: HTRIdb; PMID 20610535
- S100A2: HTRIdb; PMID 20610535
- S100G: HTRIdb; PMID 20610535
- S1PR1: HTRIdb; PMID 20610535
- SACK1A: HTRIdb; PMID 20610535
- SACK1C: HTRIdb; PMID 20610535
- SACM1L: DoRothEA, HTRIdb, PAZAR; PMID 20610535
- SACS: HTRIdb; PMID 20610535
- SAE1: HTRIdb; PMID 20610535
- SAFB: CollecTRI, ExTRI, HTRIdb; PMID 23893242, 20610535
- SAFB2: HTRIdb; PMID 20610535
- SAG: HTRIdb; PMID 20610535
- SAMD12: HTRIdb; PMID 20610535
- SAMD13: HTRIdb; PMID 20610535
- SAMD3: HTRIdb; PMID 20610535
- SAMD4A: HTRIdb; PMID 20610535
- SAMD4B: HTRIdb; PMID 20610535
- SAMD8: HTRIdb; PMID 20610535
- SAMD9: HTRIdb; PMID 20610535
- SAP130: HTRIdb; PMID 20610535
- SAP30: HTRIdb; PMID 20610535
- SAP30BP: HTRIdb; PMID 20610535
- SART3: HTRIdb; PMID 20610535
- SASH1: DoRothEA, HTRIdb, ReMap; PMID 20610535
- SAT1: CollecTRI, DoRothEA, ExTRI, GEREDB, HTRIdb, RegNetwork, TRED; PMID 20460526, 20610535
- SATB1: HTRIdb; PMID 20610535
- SATB2: HTRIdb; PMID 20610535
- SAV1: HTRIdb; PMID 20610535
- SAXO1 (stabilizer of axonemal microtubules 1): HTRIdb; PMID 20610535
- SAXO2: HTRIdb; PMID 20610535
- SAXO6: HTRIdb; PMID 20610535
- SBDS: HTRIdb; PMID 20610535
- SBF2: DoRothEA, HTRIdb, ReMap; PMID 20610535
- SBK2 (SH3 domain binding kinase family member 2): HTRIdb; PMID 20610535
- SBNO2 (strawberry notch homolog 2): HTRIdb; PMID 20610535
- SCAF8: HTRIdb; PMID 20610535
- SCAPER: DoRothEA, HTRIdb, ReMap; PMID 20610535
- SCARB2 (scavenger receptor class B member 2): HTRIdb; PMID 20610535
- SCD5: HTRIdb; PMID 20610535
- SCFD2: HTRIdb; PMID 20610535
- SCG2 (secretogranin II): HTRIdb; PMID 20610535
- SCG5: HTRIdb; PMID 20610535
- SCGB1A1 (secretoglobin family 1A member 1): HTRIdb; PMID 20610535
- SCGN: HTRIdb; PMID 20610535
- SCHIP1: HTRIdb; PMID 20610535
- SCMH1: HTRIdb; PMID 20610535
- SCN10A: HTRIdb; PMID 20610535
- SCN2A: HTRIdb; PMID 20610535
- SCN3A: HTRIdb; PMID 20610535
- SCN5A (sodium voltage-gated channel alpha subunit 5): HTRIdb; PMID 20610535
- SCN7A: HTRIdb; PMID 20610535
- SCN9A: CollecTRI, HTRIdb, SIGNOR; PMID 24493753, 20610535
- SCNN1A: CollecTRI, DoRothEA, DoRothEA-A, DoRothEA-reviews, HTRIdb, TFactS; PMID 16172422, 17721441, 20610535
- SCO1: HTRIdb; PMID 20610535
- SCOC: HTRIdb; PMID 20610535
- SCT (secretin): HTRIdb; PMID 20610535
- SCTR: HTRIdb; PMID 20610535
- SCUBE2 (signal peptide, CUB domain and EGF like domain containing 2): HTRIdb; PMID 20610535
- SCYL3 (SCY1 like pseudokinase 3): HTRIdb; PMID 20610535
- SDC2: HTRIdb; PMID 20610535
- SDC4: HTRIdb; PMID 20610535
- SDCBP2: HTRIdb; PMID 20610535
- SDCCAG8: HTRIdb; PMID 20610535
- SDHB: HTRIdb; PMID 20610535
- SDK1: HTRIdb; PMID 20610535
- SDR9C7: HTRIdb; PMID 20610535
- SEC14L1: HTRIdb; PMID 20610535
- SEC14L2: HTRIdb; PMID 20610535
- SEC16B: HTRIdb; PMID 20610535
- SEC22B: HTRIdb; PMID 20610535
- SEC24A: HTRIdb; PMID 20610535
- SEC24D: HTRIdb; PMID 20610535
- SEC31A: HTRIdb; PMID 20610535
- SEC61A1: HTRIdb; PMID 20610535
- SEC61B: HTRIdb; PMID 20610535
- SEC61G: HTRIdb; PMID 20610535
- SEC63: HTRIdb; PMID 20610535
- SECISBP2: HTRIdb; PMID 20610535
- SECISBP2L: HTRIdb; PMID 20610535
- SEH1L: HTRIdb; PMID 20610535
- SEL1L3: HTRIdb; PMID 20610535
- SELENOF (selenoprotein F): HTRIdb; PMID 20610535
- SELENOI: HTRIdb; PMID 20610535
- SELENOS: HTRIdb; PMID 20610535
- SELENOW: HTRIdb; PMID 20610535
- SELPLG: HTRIdb; PMID 20610535
- SEMA3C: DoRothEA, HTRIdb, ReMap; PMID 20610535
- SEMA5A: HTRIdb; PMID 20610535
- SEMA6A: HTRIdb; PMID 20610535
- SEMA7A: HTRIdb; PMID 20610535
- SENP2: HTRIdb; PMID 20610535
- SENP6: HTRIdb; PMID 20610535
- SENP8: HTRIdb; PMID 20610535
- SEPSECS: HTRIdb; PMID 20610535
- SEPTIN11: HTRIdb; PMID 20610535
- SEPTIN2: HTRIdb; PMID 20610535
- SEPTIN4: HTRIdb; PMID 20610535
- SEPTIN7: CollecTRI, DoRothEA, TRRUST; PMID 16281084
- SEPTIN9: HTRIdb; PMID 20610535
- SERAC1: HTRIdb; PMID 20610535
- SERF2: HTRIdb; PMID 20610535
- SERINC2: HTRIdb; PMID 20610535
- SERINC3: HTRIdb; PMID 20610535
- SERINC4: HTRIdb; PMID 20610535
- SERINC5: HTRIdb; PMID 20610535
- SERP1: HTRIdb; PMID 20610535
- SERPINA1: HTRIdb; PMID 20610535
- SERPINA2: HTRIdb; PMID 20610535
- SERPINA5: HTRIdb; PMID 20610535
- SERPINB1: HTRIdb; PMID 20610535
- SERPINB11: HTRIdb; PMID 20610535
- SERPINB12: HTRIdb; PMID 20610535
- SERPINB5: CollecTRI, DoRothEA, DoRothEA-A, ExTRI, GEREDB, HTRI, HTRIdb, SIGNOR, TRRUST; PMID 16304843
- SERPINB6: HTRIdb; PMID 20610535
- SERPINB7: HTRIdb; PMID 20610535
- SERPINE1: CollecTRI, DoRothEA, GEREDB, HTRIdb, RegNetwork, TRED; PMID 1384159, 20610535
- SERPINE2: HTRIdb; PMID 20610535
- SERPINF1: ARACNe-GTEx, DoRothEA, HTRIdb, RegNetwork, TRED; PMID 20610535
- SERTAD1: HTRIdb; PMID 20610535
- SERTAD2: HTRIdb; PMID 20610535
- SERTAD4: HTRIdb; PMID 20610535
- SERTAD4-AS1: HTRIdb; PMID 20610535
- SESN1: CollecTRI, DoRothEA, GEREDB, HTRIdb, TRRUST; PMID 16751804, 20610535
- SESTD1: HTRIdb; PMID 20610535
- SETBP1: HTRIdb; PMID 20610535
- SETD1B: HTRIdb; PMID 20610535
- SETD2: HTRIdb; PMID 20610535
- SETD5 (SET domain containing 5): HTRIdb; PMID 20610535
- SETD7: CollecTRI, ExTRI, HTRIdb; PMID 21273441, 20610535
- SETDB2: HTRIdb; PMID 20610535
- SEZ6L: HTRIdb; PMID 20610535
- SF3A2: HTRIdb; PMID 20610535
- SF3A3: HTRIdb; PMID 20610535
- SF3B3: HTRIdb; PMID 20610535
- SF3B6: HTRIdb; PMID 20610535
- SFI1: HTRIdb; PMID 20610535
- SFPQ: HTRIdb; PMID 20610535
- SFRP4: HTRIdb; PMID 20610535
- SFRP5: HTRIdb; PMID 20610535
- SFSWAP: HTRIdb; PMID 20610535
- SFTA2: HTRIdb; PMID 20610535
- SFXN2 (sideroflexin 2): HTRIdb; PMID 20610535
- SGCD: HTRIdb; PMID 20610535
- SGCE: HTRIdb; PMID 20610535
- SGCG: HTRIdb; PMID 20610535
- SGIP1: HTRIdb; PMID 20610535
- SGK1 (serum/glucocorticoid regulated kinase 1): CollecTRI, ExTRI, HTRIdb; PMID 17932503, 19318566, 21809344, 20610535
- SGK2: HTRIdb; PMID 20610535
- SGK3: HTRIdb; PMID 20610535
- SGMS1 (sphingomyelin synthase 1): HTRIdb; PMID 20610535
- SGMS2: HTRIdb; PMID 20610535
- SGPL1: HTRIdb; PMID 20610535
- SGPP2: HTRIdb; PMID 20610535
- SGTA: HTRIdb; PMID 20610535
- SH2B3: HTRIdb; PMID 20610535
- SH2D1B: HTRIdb; PMID 20610535
- SH2D3A: HTRIdb; PMID 20610535
- SH2D4A: HTRIdb; PMID 20610535
- SH2D6 (SH2 domain containing 6): HTRIdb; PMID 20610535
- SH2D7: HTRIdb; PMID 20610535
- SH3BGRL: HTRIdb; PMID 20610535
- SH3BGRL3: HTRIdb; PMID 20610535
- SH3BP1: HTRIdb; PMID 20610535
- SH3BP4: HTRIdb; PMID 20610535
- SH3BP5: HTRIdb; PMID 20610535
- SH3D19: HTRIdb; PMID 20610535
- SH3GL1: HTRIdb; PMID 20610535
- SH3KBP1: HTRIdb; PMID 20610535
- SH3PXD2A: HTRIdb; PMID 20610535
- SH3PXD2B: HTRIdb; PMID 20610535
- SH3RF1: DoRothEA, HTRIdb, ReMap; PMID 20610535
- SH3RF2: HTRIdb; PMID 20610535
- SH3RF3: HTRIdb; PMID 20610535
- SH3TC2: HTRIdb; PMID 20610535
- SHANK2: DoRothEA, HTRIdb, ReMap; PMID 20610535
- SHB: HTRIdb; PMID 20610535
- SHC1: HTRIdb; PMID 20610535
- SHC3: HTRIdb; PMID 20610535
- SHC4: HTRIdb; PMID 20610535
- SHCBP1L: HTRIdb; PMID 20610535
- SHISA4: HTRIdb; PMID 20610535
- SHISA9: HTRIdb; PMID 20610535
- SHISAL2A (shisa like 2A): HTRIdb; PMID 20610535
- SHLD1: HTRIdb; PMID 20610535
- SHLD2: HTRIdb; PMID 20610535
- SHOC1: HTRIdb; PMID 20610535
- SHOC2: HTRIdb; PMID 20610535
- SHQ1 (SHQ1, H/ACA ribonucleoprotein assembly factor): HTRIdb; PMID 20610535
